# FixJ regulon

Organism: Phenylobacterium zucineum HLK1
Source: RegPrecise 3
Regulator type: Transcription factor
Regulation mode: activator
Size: 1 genes in 1 operons
Method: comparative genomics reconstruction; positions are relative to the first gene's start codon

Regulated operons:
- fixK. Sites: TTAGGTGCGACCCCTTAG at -87 (score 4.3); TTAGGGGGACGCCACGAA at -73 (score 4.8). Genes: fixK (PHZ_c2798): Nitrogen fixation and oxygen response transcriptional regulator FixK, Crp family.

Biological process: Oxidative stress response
Effector: Oxygen
Regulator family: LuxR
Regulator locus tag: PHZ_p0188, PHZ_c2804
Regulog: FixJ - Caulobacterales
